Syndecan-1-mediated signaling events
Signed pathway graph from NCI-PID. Organism: Homo sapiens.

ERK1-2 activates or gives rise to (+) ERK1-2-active
HPSE activates or gives rise to (+) SDC1
MMP1 activates or gives rise to (+) SDC1
MMP7 activates or gives rise to (+) SDC1
MMP9 107-707 activates or gives rise to (+) SDC1
PI-4-5-P2 activates or gives rise to (+) Syndecan-1/Syntenin/PIP2
PRKACA activates or gives rise to (+) SDC1
TGFB1/TGF beta receptor Type II activates or gives rise to (+) SDC1
SDC1 activates or gives rise to (+) SDC1
SDC1 promotes (+) positive regulation of cell migration (process); Tumor Cell Invasion (process)
Syndecan-1/Laminin-5 is a complex of LAMA5, SDC1
Syndecan-1/Laminin-5 promotes (+) keratinocyte migration (process)
Syndecan-1/CASK is a complex of CASK, SDC1
Syndecan-1/HGF/MET is a complex of HGF/MET, SDC1
Syndecan-1/Syntenin is a complex of SDCBP, SDC1
Syndecan-1/Syntenin activates or gives rise to (+) Syndecan-1/Syntenin/PIP2
Syndecan-1/Syntenin/PIP2 promotes (+) positive regulation of cell-cell adhesion (process)
Syndecan-1/CD147 is a complex of PPIB, T-Lymphocyte, BSG, SDC1
Syndecan-1/CD147 activates or gives rise to (+) ERK1-2-active
ERK1-2-active promotes (+) regulation of cell adhesion (process)
Syndecan-1/Collagen is a complex of Collagen, SDC1
Syndecan-1/Collagen promotes (+) homophilic cell adhesion (process)
FGFR/FGF2/Syndecan-1 is a complex of FGFR/FGF, SDC1
Syndecan-1/RANTES is a complex of CCL5, SDC1

Genes (16): BSG, CASK, CCL5, FGF2, HGF, HPSE, LAMA5, MET, MMP1, MMP7, MMP9, PPIB, PRKACA, SDC1, SDCBP, TGFB1